SLC47A1: innate immunity interactions
Curated in InnateDB. Organism: Homo sapiens.

- ZACN interacts with SLC47A1 (physical association). anti bait coimmunoprecipitation, epithelial cell, embryonic kidney cell line, PMID 26186194